A KEGG ortholog group

[Reactions catalysed]
- ATP + 5-Oxoproline + 2 H2O <=> ADP + Orthophosphate + L-Glutamate (R00251)

[Pathways]
- Glutathione metabolism (map00480)
- Metabolic pathways (map01100)

[Functional classification]
- Enzymes > 3. Hydrolases > 3.5  Acting on carbon-nitrogen bonds, other than peptide bonds > 3.5.2  In cyclic amides > 3.5.2.9  5-oxoprolinase (ATP-hydrolysing)

Name of this ortholog: 5-oxoprolinase (ATP-hydrolysing) subunit C
KEGG ortholog K23124
Symbol: pxpC
EC: 3.5.2.9

[Genes in model organisms]
- Escherichia coli K-12 MG1655: pxpC
- Pseudomonas aeruginosa PAO1: PA2110, PA4509

[Cross-references]
- COG: COG1984
- GO: 0017168

[References]
- Niehaus TD et al. Discovery of a widespread prokaryotic 5-oxoprolinase that was hiding in plain sight. J Biol Chem 292:16360-16367 (2017) PMID:28830929
